Curated chemical-gene interactions, Comparative Toxicogenomics Database
Organism: Rattus norvegicus

The compound binds to protein:
- Ar (PMID 31836225)

The compound results in increased activity of protein:
- Esr1 (PMID 11750080)

Compound: 4-cumylphenol (MeSH C516284)
